Pathway figure: Mechanistic comparison of gravitropism and thigmotropism in roots of higher plants
Paper: Auxin guides roots to avoid obstacles during gravitropic growth. Yuzhou Zhang, et al. New Phytol. 2020 Feb;225(3):1049-1052. PMC6972528, F1
Text mining of the figure suggests these Homo sapiens genes: DYNLL1, TERF1, ROS1

Caption: Mechanistic comparison of gravitropism and thigmotropism in roots of higher plants. After horizontal gravistimulation, the sedimentation of amyloplasts within root apex cells triggers both the re‐localization of PIN3/PIN7 within root columella cells and the asymmetric degradation of PIN2 between the upper and lower sides of the root to redirect the intercellular auxin flow along the lower side towards the elongation zone, where auxin inhibits growth. This auxin redistribution coincides with the cytosolic calcium ion (Ca2+) waves, which in turn trigger the production of apoplastic reactive oxygen species (ROS) and pH changes that may be linked to growth regulation. During root obstacle avoidance, it is unknown which part of the root is used for touch perception and which component(s)/organelles trigger the PIN‐mediated asymmetric auxin distribution. Ca2+ waves were observed in root thigmotropism and have been recognized to facilitate root bending through the downstream pH and ROS signals as in root gravitropism. Blocking Ca2+signaling interferes with the PIN‐mediated auxin redistribution during obstacle avoidance, implying the existence of a feedback loop between the Ca2+ wave and the auxin distribution. This can occur through demonstrated Ca2+ effect on PIN subcellular distribution. Both root gravitropism and thigmotropism rely on the TIR1/AFB‐mediated auxin signaling pathway to regulate differential epidermal cell elongation and ultimately the root bending.
